RHEA:23368: benzoylformate decarboxylase

Enzyme classification: EC 4.1.1.7, benzoylformate decarboxylase
Equation: phenylglyoxylate + H(+) = benzaldehyde + CO2
Left side:
- phenylglyoxylate: CHEBI:36656; formula C8H5O3, charge -1; SMILES O=C([O-])C(=O)c1ccccc1
- H(+) [hydron]: CHEBI:15378; formula H, charge 1; SMILES [H+]
Right side:
- benzaldehyde: CHEBI:17169; formula C7H6O, charge 0; SMILES O=Cc1ccccc1
- CO2 [carbon dioxide]: CHEBI:16526; formula CO2, charge 0; SMILES O=C=O
Reaction SMILES (left to right): O=C([O-])C(=O)C1=CC=CC=C1.[H+]>>[H]C(=O)C1=CC=CC=C1.O=C=O
Status: approved, chemically balanced.
Gene Ontology function: GO:0050695 benzoylformate decarboxylase activity
Cross-references: MetaCyc BENZOYLFORMATE-DECARBOXYLASE-RXN; M-CSA M0220; KEGG R01764
Specific form of: a 2-oxocarboxylate + H(+) = an aldehyde + CO2 (RHEA:11628)

Enzymes curated in Swiss-Prot (2 proteins, 2 organisms):
- Pseudomonas aeruginosa (strain ATCC 15692 / DSM 22644 / CIP 104116 / JCM 14847 / LMG 12228 / 1C / PRS 101 / PAO1): mdlC, Benzoylformate decarboxylase (Q9HUR2)
- Pseudomonas putida (Arthrobacter siderocapsulatus): mdlC, Benzoylformate decarboxylase (P20906)

Literature: PMID:9665697, PMID:3378056
